Reaction: L-cysteinyl-[protein] (MNXM1089926) + geranylgeranyl diphosphate (MNXM1102545) = S-geranylgeranyl-L-cysteinyl-[protein] (MNXM1090322) + diphosphate (MNXM11)
Not balanced or not checked.
Compounds:
- L-cysteinyl-[protein] (MNXM1089926; rheaG:10131)
- geranylgeranyl diphosphate (MNXM1102545; chebi:57533), C20H33O7P2, charge -3, SMILES CC(C)=CCCC(C)=CCCC(C)=CCCC(C)=CCOP(=O)([O-])OP(=O)([O-])[O-]
- S-geranylgeranyl-L-cysteinyl-[protein] (MNXM1090322; rheaG:11537)
- diphosphate (MNXM11; chebi:33019), HO7P2, charge -3, SMILES [H]OP(=O)([O-])OP(=O)([O-])[O-]

The same reaction in each source database:
- Rhea: geranylgeranyl diphosphate + L-cysteinyl-[protein] = S-geranylgeranyl-L-cysteinyl-[protein] + diphosphate

Names: protein geranylgeranyltransferase type I; protein geranylgeranyltransferase type II
EC numbers: 2.5.1.59 (protein geranylgeranyltransferase type I); 2.5.1.60 (protein geranylgeranyltransferase type II)
Source identifiers: Rhea 21240
MetaNetX MNXR166135
